Regulator: PCSK2
Type: protein
Organism: Homo sapiens
Identifier: P16519
Protein name: Neuroendocrine convertase 2

Targets:
PCSK2 up-regulates the quantity of Corticotropin by cleavage. PMID 24631756
PCSK2 up-regulates the activity of IAPP by cleavage at Arg33. PMID 10931181
PCSK2 up-regulates the quantity of Neurophysin 1 by cleavage. PMID 11690596
PCSK2 up-regulates the quantity of Oxytocin by cleavage. PMID 11690596
PCSK2 down-regulates the quantity of OXT by cleavage. PMID 11690596